Organism: Homo sapiens

Regulation collected from pathway and interaction resources:
UBE3A (Ubiquitin-protein ligase E3A) inhibits [this gene product] [SIGNOR; PMID 30020076]
Signalling regulators without a cited paper, each acts on [this gene product]: TRIM24 [PhosphoPoint]
E2F4 (Transcription factor E2F4) regulates transcription of [this gene product] [HTRIdb; PMID 17531812]
Binding partners, no direction known: ABCF3 [HPRD, SPIKE; PMID 16169070]; CCDC90B [HPRD, SPIKE; PMID 16169070]; EEF1A1 [HPRD, SPIKE; PMID 16169070]; LAMTOR2 [HINT, IntAct; PMID 20381137, 22980980, 25561175, 25567906, 28935770, 29107538, 29123114, 29158492, 29285400, 31601708, 31672913, 31704029, 32868926, 33961781, 35271311, 35338845, 36103527, 36697823, 37398436]; LAMTOR3 [HINT, IntAct; PMID 22980980, 25561175, 28935770, 29107538, 29123114, 29158492, 29285400, 31601708, 31672913, 31704029, 32868926, 33961781, 35338845, 36103527, 36697823, 37398436]; LAMTOR4 [HINT, IntAct; PMID 22980980, 25561175, 28935770, 29107538, 29123114, 29158492, 29285400, 31601708, 31672913, 31704029, 32868926, 33961781, 35338845, 36103527, 36697823, 37398436]; LAMTOR5 [HINT, IntAct; PMID 22980980, 25561175, 28935770, 29107538, 29123114, 29158492, 29285400, 31601708, 31672913, 31704029, 32868926, 33961781, 35338845, 36103527, 36697823]; RRAGA [HINT, IntAct; PMID 22980980, 25561175, 25567906, 28935770, 29158492, 31601708, 31672913, 31704029, 32868926, 33961781, 35338845, 36103527, 36697823]; RRAGC [HINT, IntAct; PMID 22424946, 22980980, 25561175, 25567906, 28935770, 31601708, 31672913, 31704029, 32868926, 33961781, 35338845, 36103527, 36697823, 37398436, 20381137]; SLC38A9 [HINT, IntAct; PMID 25561175, 25567906, 33961781]

Intercellular roles and location: intracellular
NetPath pathways: Fibroblast growth factor-1 (FGF1)

Target: LAMTOR1
Identifier: Q6IAA8
Protein name: Ragulator complex protein LAMTOR1